NMI (N-myc (and STAT) interactor)
Signalling relations curated in SPIKE. Organism: Homo sapiens.

Upstream: MYC inhibits (-) NMI by transcription regulation. MYC putative target genes [Zeller 2006, PMID 17093053]
Upstream: ISGF3 activates (+) NMI by transcription regulation
Upstream: ETS1 activates (+) NMI by transcription regulation [Jung 2005, PMID 15996661]
Downstream: NMI activates (+) STAT1 by physical interaction [Kim 2007, PMID 17085014] [Zhu 1999, PMID 9989503]
Interacts with: LSM4 (IP) [PMID 16189514]; EMILIN1 (IP) [PMID 16189514]; GCSH (IP) [PMID 16189514]; MYC (Y2H) [PMID 17145710]; NECAP2 (Y2H) [PMID 16189514, 17145710]; PSMA1 (IP) [PMID 16189514, 16713569]; BRMS1 (Y2H) [PMID 17145710]; SNAPC5 (IP) [PMID 16189514]; HDDC3 (Y2H) [PMID 16189514, 17145710]; ANKRD13C-DT (IP) [PMID 16189514]; CREBBP (Y2H) [PMID 17145710]; HGS (IP) [PMID 16189514, 16713569]; SOX10 (Y2H) [PMID 17145710]; BRCA1 (IP) [PMID 16713569]; STAT1 (IP) [PMID 16189514, 17085014]; STAT4 (IP) [PMID 16189514, 17085014]; STAT3 (IP) [PMID 16189514, 17085014]; STAT5A (IP) [PMID 9989503, 16189514, 17085014]; STAT5B (Y2H) [PMID 9989503, 17085014, 17145710]; STAT6 (Y2H) [PMID 17085014, 17145710]; MYCN (Y2H) [PMID 17145710]; TUBA3C (IP) [PMID 16189514]